Data on one enzyme class from the literature (BRENDA)

Campbell, L.L. Reductive Degradation of pyrimidines. III. purification and properties of dihydrouracil dehydrogenase (1957), J. Biol. Chem., 227, 693-700.
Organisms: Clostridium uracilicum
Natural substrates and products: uracil + NAD(P)H + H+ -> 5,6-dihydrouracil + NAD(P)+ (reductive pathway of uracil degradation)
Substrates and products: uracil + NAD(P)H + H+ <=> 5,6-dihydrouracil + NAD(P)+ (high specificity for uracil)
Cofactors: NADH (specific for, no reaction with NADPH)
pH optimum: 7-7.8 (uracil reduction)
pH range: 6.5-8.2 (pH 6.5: 33.6% of activity maximum, pH 8.2: 59% of activity maximum)

Hallock, R.O.; Yamada, E.W. Pyrimidine reducing enzymes of rat liver (1976), Can. J. Biochem., 54, 178-184.
Organisms: Rattus norvegicus
Substrates and products: thymine + NAD(P)H + H+ <=> dihydrothymine + NAD(P)+; uracil + NAD(P)H + H+ -> 5,6-dihydrouracil + NAD(P)+ (preferred substrate)
Cofactors: NAD+ (preferred); NADH (preferred); NADP+ (less activity than with NAD+); NADPH (less activity than with NADH)
Specific activity: 0.535 µmol/min/mg (NADH, uracil reduction)
Localisation: cytosol; mitochondrion (low content)
Source tissue: liver
pH optimum: 7.4

Haaz, M.C.; Fischel, J.L.; Formento, P.; Renee, N.; Etienne, M.C.; Milano, G. Impact of different fluorouracil biochemical modulators on cellular dihydropyrimidine dehydrogenase (1996), Cancer Chemother. Pharmacol., 38, 52-58.
Organisms: Homo sapiens
Natural substrates and products: 5-fluorouracil + NADPH + H+ -> 5-fluoro-5,6-dihydrouracil + NADP+
Activators (+): allopurinol (cell lines CAL 27, CAL 51, ORL 1, PANC 3); cisplatin (cell line ORL 1)
Inhibitors (-): cisplatin (cell lines CAL 27, CAL 33, CAL 51, PANC 3); dipyridamole (cell lines CAL 27, CAL 33, CAL 51, ORL 1, PANC 3, mechanism); Hydroxyurea (cell lines CAL 27, CAL 33, CAL 51, ORL 1, PANC 3)
Source tissue: CAL-27 cell; CAL-33 cell; CAL-51 cell; carcinoma cell (cell line ORL 1); PANC-3 cell
Application: medicine (target for inhibitor design to enhance the cytotoxical effect of 5-fluorouracil in tumor cells by inhibiting the DPD activity with 5-fluorouracil as substrate)

Milano, G.; Fischel, J.L.; Etienne, M.C.; Renee, N.; Formento, P.; Thyss, A.; Gaspard, M.H.; Thill, L.; Cupissol, D. Inhibition of dihydropyrimidine dehydrogenase by alpha-interferon: Experimental data on human tumor cell lines (1994), Cancer Chemother. Pharmacol., 34, 147-152.
Organisms: Homo sapiens
Natural substrates and products: 5-fluorouracil + NADPH + H+ -> 5-fluoro-5,6-dihydrouracil + NADP+
Inhibitors (-): interferon-alpha-2a (cell lines CAL 27, CAL 33, CAL 51, CAL 7, PANC 3)
Specific activity: 0.118 µmol/min/mg (cell line CAL 27); 0.122 µmol/min/mg (cell line CAL 7); 0.184 µmol/min/mg (cell line CAL 33); 0.265 µmol/min/mg (cell line PANC 3); 0.318 µmol/min/mg (cell line CAL 51)
Source tissue: carcinoma cell (cell line CAL 7)
Temperature optimum: 37 °C (assay at)
Application: medicine (target for inhibitor design to enhance the cytotoxical effect of 5-fluorouracil in tumor cells by inhibiting the DPD activity with 5-fluorouracil as substrate)

Jiang, H.; Jiang, J.; Hu, P.; Hu, Y. Measurement of endogenous uracil and dihydrouracil in plasma and urine of normal subjects by liquid chromatography-tandem mass spectrometry (2002), J. Chromatogr. B, 769, 169-176.
Organisms: Homo sapiens
Natural substrates and products: 5,6-dihydrouracil + NAD+ <=> uracil + NADH + H+; 5-fluorouracil + NAD+ <=> ? + NADH (rate-limiting step in the elimination of the chemotherapeutic drug fluoropyrimidine)
Substrates and products: 5-fluorouracil + NAD+ <=> ? + NADH
Cofactors: NAD+
Specific activity: development of a quantitative assay method, determination of substrate and product in plasma and urine samples, overview
Source tissue: bone marrow; intestine (mucosa); liver; mononuclear cell (peripheral blood); mucosa (intestine); plasma; spleen

Lin, L.L.; Hsu, W.H.; Hsu, W.Y.; Kan, S.C.; Hu, H.Y. Phylogenetic analysis and biochemical characterization of a thermostable dihydropyrimidinase from alkaliphilic Bacillus sp. TS-23 (2005), Antonie van Leeuwenhoek, 88, 189-197.
Organisms: Brevibacillus agri, Oryza sativa, Salmonella enterica subsp. enterica serovar Typhimurium

Li, Y.; Mizutani, Y.; Shiraishi, T.; Nakamura, T.; Mikami, K.; Takaha, N.; Okihara, K.; Kawauchi, A.; Sakai, T.; Miki, T. The significance of the expression of dihydropyrimidine dehydrogenase in prostate cancer (2007), BJU Int., 99, 663-668.
Organisms: Homo sapiens
Substrates and products: 5-fluorouracil + NADH + H+ -> 5-fluoro-5,6-dihydrouracil + NAD+
Cofactors: NAD+
Inhibitors (-): 5-chloro-2,4-dihydroxypyridine (potent inhibitor)
Source tissue: DU-145 cell; LNCaP cell; prostate cancer cell; prostate gland

Ishikawa, M.; Miyauchi, T.; Kashiwagi, Y. Clinical implications of thymidylate synthetase, dihydropyrimidine dehydrogenase and orotate phosphoribosyl transferase activity levels in colorectal carcinoma following radical resection and administration of adjuvant 5-FU chemotherapy (2008), BMC Cancer, 8, 188.
Organisms: Homo sapiens
Substrates and products: 5-fluorouracil + NADH + H+ -> 5-fluoro-5,6-dihydrouracil + NAD+
Cofactors: NAD+
Source tissue: colorectal adenocarcinoma cell

Magne, N.; Etienne-Grimaldi, M.C.; Cals, L.; Renee, N.; Formento, J.L.; Francoual, M.; Milano, G. Dihydropyrimidine dehydrogenase activity and the IVS14+1G>A mutation in patients developing 5FU-related toxicity (2007), Br. J. Clin. Pharmacol., 64, 237-240.
Organisms: Homo sapiens
Substrates and products: 5-fluorouracil + NADH + H+ -> 5-fluoro-5,6-dihydrouracil + NAD+
Cofactors: NAD+
Source tissue: blood
Application: medicine (dihydropyrimidine dehydrogenase deficiency is known to be a major cause of severe 5-fluorouracil-related toxicity)

Sadahiro, S.; Suzuki, T.; Maeda, Y.; Ishikawa, K.; Tanaka, Y.; Yasuda, S.; Kamijo, A.; Makuuchi, H.; Murayama, C. Dihydropyrimidine dehydrogenase activity during long-term adjuvant treatment with oral uracil and tegafur for colorectal cancer (2007), Chemotherapy, 53, 442-445.
Organisms: Homo sapiens
Substrates and products: 5-fluorouracil + NAD+ -> alpha-fluoro-beta-alanine + NADH + H+
Cofactors: NAD+
Inhibitors (-): combined oral treatment with uracil and tegafur has no influence on DPD activity; Uracil (reversible inhibition)
Source tissue: peripheral blood mononuclear cell

van Kuilenburg, A.B.; Klumpen, H.; Westermann, A.M.; Zoetekouw, L.; Van Lenthe, H.; Bakker, P.J.; Richel, D.J.; Guchelaar, H. Increased dihydropyrimidine dehydrogenase activity associated with mild toxicity in patients treated with 5-fluorouracil and leucovorin (2007), Eur. J. Cancer, 43, 459-465.
Organisms: Homo sapiens
Substrates and products: 5-fluorouracil + NADH + H+ -> 5-fluoro-5,6-dihydrouracil + NAD+
Cofactors: NAD+
Activators (+): leucovorin
Source tissue: buccal mucosa; peripheral blood mononuclear cell

Yu, Z.; Yang, Q.; Sun, J.; Zhen, J. Dihydropyrimidine dehydrogenase activity correlates with fluorouracil sensitivity in breast cancer (2007), Exp. Oncol., 29, 192-196.
Organisms: Homo sapiens
Substrates and products: 5-fluorouracil + NADH + H+ -> 5-fluoro-5,6-dihydrouracil + NAD+
Cofactors: NAD+
Source tissue: breast cancer cell
Application: medicine (DPD is a molecular marker for identifying tumor cells sensitivity in breast cancer patients receiving 5-fluorouracil-based chemotherapy)

Hayashi, T.; Kawahara, H.; Kobayashi, S.; Kashiwagi, H.; Hirai, K.; Yanaga, K. Importance of thymidine phosphorylase, dihydropyrimidine dehydrogenase and thymidylate synthase expression at the invasive front of T3 rectal cancer as prognostic factors (2008), Hepatogastroenterology, 55, 403-406.
Organisms: Homo sapiens
Substrates and products: 5-fluorouracil + NADH + H+ -> 5-fluoro-5,6-dihydrouracil + NAD+
Cofactors: NAD+
Source tissue: rectal cancer cell

Kumar, C.K.; Murthy, S.; Jamil, K. Possible associations of splice site mutation of dihydropyrimidine dehydrogenase (IVS14+1G>A) in adverse drug reactions in some invasive ductal carcinoma patients (2007), Int. J. Pharmacol., 3, 130-136.
Organisms: Homo sapiens
Substrates and products: 5-fluorouracil + NADH + H+ -> 5-fluoro-5,6-dihydrouracil + NAD+
Cofactors: NAD+
Source tissue: blood; breast invasive ductal carcinoma cell
Variants: the splice-site polymorphism IVS14+1G>A results in severe DPD deficiency with absent DPD activity

Honda, J.; Sasa, M.; Moriya, T.; Bando, Y.; Hirose, T.; Takahashi, M.; Nagao, T.; Tangoku, A. Thymidine phosphorylase and dihydropyrimidine dehydrogenase are predictive factors of therapeutic efficacy of capecitabine monotherapy for breast cancer-preliminary results (2008), J. Med. Invest., 55, 54-60.
Organisms: Homo sapiens
Substrates and products: 5-fluorouracil + NADH + H+ -> 5-fluoro-5,6-dihydrouracil + NAD+; capecitabine + NAD+ -> ?
Cofactors: NAD+
Localisation: cytoplasm
Source tissue: breast cancer cell

Kim, S.; Park, D.H.; Shim, J. Thymidylate synthase and dihydropyrimidine dehydrogenase levels are associated with response to 5-fluorouracil in Caenorhabditis elegans (2008), Mol. Cells, 26, 344-349.
Organisms: Caenorhabditis elegans, Caenorhabditis elegans Bristol N2
Substrates and products: 5-fluorouracil + NADH + H+ -> 5-fluoro-5,6-dihydrouracil + NAD+ [Caenorhabditis elegans, Caenorhabditis elegans Bristol N2]
Cofactors: NAD+ [Caenorhabditis elegans]

Chikamatsu, K.; Shino, M.; Sakakura, K.; Nakajima, K.; Sakurai, T.; Miyashita, M.; Furuya, N. Expression of thymidylate synthase and dihydropyrimidine dehydrogenase in adenoid cystic carcinoma of the head and neck: Correlation with clinical outcome (2007), Oral Oncol., 43, 662-669.
Organisms: Homo sapiens
Localisation: cytoplasm
Source tissue: adenoid cystic carcinoma cell

Zhang, X.; Diasio, R.B. Regulation of human dihydropyrimidine dehydrogenase: implications in the pharmacogenetics of 5-FU-based chemotherapy (2007), Pharmacogenomics, 8, 257-265.
Organisms: Homo sapiens
Substrates and products: 5-fluorouracil + NADH + H+ -> 5-fluoro-5,6-dihydrouracil + NAD+; uracil + NADH + H+ -> 5,6-dihydrouracil + NAD+
Cofactors: NAD+
Activators (+): phorbol-12-myristate (activates gene expression); specificity protein 1 (transcription activator)
Source tissue: breast cancer cell; colorectal cancer cell; gastric cancer cell; lung cancer cell; ovary cancer cell; pancreatic cancer cell
Subunits: homodimer (2 * 110000, SDS-PAGE)
Molecular weight: 110000 Da (2 * 110000, SDS-PAGE); 220000 Da (SDS-PAGE)

Sulzyc-Bielicka, V.; Binczak-Kuleta, A.; Pioch, W.; Kladny, J.; Gziut, K.; Bielicki, D.; Ciechanowicz, A. 5-Fluorouracil toxicity-attributable IVS14+1G>A mutation of the dihydropyrimidine dehydrogenase gene in Polish colorectal cancer patients (2008), Pharmacol. Rep., 60, 238-242.
Organisms: Homo sapiens
Substrates and products: 5-fluorouracil + NADH + H+ -> 5-fluoro-5,6-dihydrouracil + NAD+ (dihydropyrimidine dehydrogenase is the initial and rate-limiting enzyme in the catabolism of 5-fluorouracil)
Cofactors: NAD+
Source tissue: colorectal cancer cell
Variants: mutation IVS14+1G>A results in a 165bp deletion (corresponding to exon 14) in the DPD mRNA, the resulting protein product is truncated by 55 amino acids, and its catalytic activity is virtually absent, the mutation is responsible for a significant proportion of life-threatening toxicity of 5-fluorouracil

Yuan, D.; Wang, Q.; Gao, W.; Sheng, F.; Zhang, Z.; Lu, Q.; Cang, H.; Bi, R. Cloning, expression, purification, characterization, crystallization and x-ray diffraction of bifunctional pyrimidine deaminase/reductase from Shigella flexneri 2a (2007), Protein Pept. Lett., 14, 925-927.
Organisms: Shigella flexneri, Shigella flexneri 2a
Molecular weight: 40400 Da (SDS-PAGE) [Shigella flexneri]
Crystal structure: hanging drop vapour diffusion method using PEG 20k or NaCl as a precipitant [Shigella flexneri]

Ben Fredj, R.; Gross, E.; Ben Ahmed, S.; Hassine, H.; Saguem, S. The dihydrouracil/uracil ratio in plasma, clinical and genetic analysis for screening of dihydropyrimidine dehydrogenase deficiency in colorectal cancer patients treated with 5-fluorouracil (2009), Pathol. Biol., 57, 470-476.
Organisms: Homo sapiens
Application: analysis (high performance liquid chromatography method for quantification of dihydrouracil to uracil ratio in plasma and application in screening for dihydropyrimidine dehydrogenase deficiency in patients treated with 5-fluorouracil. Plasma dihydrouracil to uracil ratio values are highly correlated with the plasma 5-fluorouracil-half-life values and are significantly associated with the toxic side effects, whereas, data set provided from genetic analysis of the coding sequences of the DPD gene are found to be insufficient to explain all the cases of the 5-fluorouracil-related toxicity pattern. Assay is suitable for routine clinical use for dihydropyrimidine dehydrogenase deficiency assessment in patients prior to 5-fluorouracil administration)

Serve, K.M.; Darnell, J.L.; Takemoto, J.K.; Davies, N.M.; Black, M.E. Validation of an isocratic HPLC method to detect 2-fluoro-beta-alanine for the analysis of dihydropyrimidine dehydrogenase activity (2010), J. Chromatogr. B, 878, 1889-1892.
Organisms: Homo sapiens
Natural substrates and products: 5-fluorouracil + NADH + H+ -> 5-fluoro-5,6-dihydrouracil + NAD+ (product: dihydrofluorouracil is further metabolized to 2'-fluoro-beta-alanine)
Substrates and products: 5-fluorouracil + NADH + H+ -> 5-fluoro-5,6-dihydrouracil + NAD+ (development of a detection method using 2'-fluoro-beta-alanine derivatization with o-phthalaldehyde at room temperature and mass spectrometric analysis by the liquid chromatography-mass spectrometry-electrospray ionization system, method evaluation and optimization, overview; product: dihydrofluorouracil is further metabolized to 2'-fluoro-beta-alanine)
Cofactors: NAD+
Function: metabolism (efficacy of the chemotherapeutic drug 5'-fluorouracil is reduced by catabolism to 2'-fluoro-beta-alanine, a three-step reaction in which dihydropyrimidine dehydrogenase catalyzes the rate limiting step)
Source tissue: HCT-116 cell (colorectal cancer cells)

Hidese, R.; Mihara, H.; Kurihara, T.; Esaki, N. Escherichia coli dihydropyrimidine dehydrogenase is a novel NAD-dependent heterotetramer essential for the production of 5,6-dihydrouracil (2011), J. Bacteriol., 193, 989-993.
Organisms: Escherichia coli
Substrates and products: 5,6-dihydrouracil + NAD+ -> uracil + NADH + H+; 5-fluorouracil + NADH + H+ <=> 5-fluoro-5,6-dihydrouracil + NAD+; dihydrothymine + NAD+ -> thymine + NADH + H+; no substrate: orotate; thymine + NADH + H+ <=> dihydrothymine + NAD+; uracil + NADH + H+ <=> 5,6-dihydrouracil + NAD+
Cofactors: iron-sulfur centre; NAD+; NADH (specific for NADH)
KM: 0.038 mM for Uracil (pH 6.0, 30°C); 0.087 mM for thymine (pH 6.0, 30°C); 0.13 mM for Dihydrothymine (pH 11.0, 30°C); 0.16 mM for 5,6-dihydrouracil (pH 11.0, 30°C)
kcat: 0.28 s-1 for Dihydrothymine (pH 11.0, 30°C); 0.39 s-1 for thymine (pH 6.0, 30°C); 0.64 s-1 for Uracil (pH 6.0, 30°C); 0.65 s-1 for 5,6-dihydrouracil (pH 11.0, 30°C)
kcat/KM: 2.8 mM-1 s-1 for Dihydrothymine (pH 11.0, 30°C); 4.5 mM-1 s-1 for thymine (pH 6.0, 30°C); 6.5 mM-1 s-1 for 5,6-dihydrouracil (pH 11.0, 30°C); 17 mM-1 s-1 for Uracil (pH 6.0, 30°C)
Subunits: tetramer (2 * 44329, subunit PreT, plus 2 * 45069, subunit PreA)
Molecular weight: 44329 Da (2 * 44329, subunit PreT, plus 2 * 45069, subunit PreA); 45069 Da (2 * 44329, subunit PreT, plus 2 * 45069, subunit PreA)
pH optimum: 6 (reduction of uracil, assay at); 11 (oxidation of dihydrouracil, assay at)

Baumel-Alterzon, S.; Weber, C.; Guillen, N.; Ankri, S. Identification of dihydropyrimidine dehydrogenase as a virulence factor essential for the survival of Entamoeba histolytica in glucose-poor environments (2013), Cell. Microbiol., 15, 130-144.
Organisms: Entamoeba histolytica, Entamoeba histolytica HM1:IMSS
Natural substrates and products: the enzyme does not use NADPH as cosubstrate [Entamoeba histolytica, Entamoeba histolytica HM1:IMSS]; thymine + NADH + H+ -> 5,6-dihydrothymine + NAD+ [Entamoeba histolytica, Entamoeba histolytica HM1:IMSS]; uracil + NADH + H+ -> 5,6-dihydrouracil + NAD+ [Entamoeba histolytica, Entamoeba histolytica HM1:IMSS]
Cofactors: NADH [Entamoeba histolytica]
Function: physiological function (the enzyme is essential for the adaption of Entamoeba histolytica to long-term glucose starvation) [Entamoeba histolytica]
Expression: up-regulated (enzyme expression is upregulated 3.8-fold in glucose-starved trophozoites) [Entamoeba histolytica]
Source tissue: trophozoite [Entamoeba histolytica]

Enzyme: EC 1.3.1.1: dihydropyrimidine dehydrogenase (NAD+).
Synonyms: dehydrogenase, dihydrouracil, dihydropyrimidine dehydrogenase, dihydrothymine dehydrogenase, dihydrouracil dehydrogenase (NAD+), DPD, pyrimidine deaminase/reductase, pyrimidine reductase, RibD, thymine reductase, uracil reductase
KEGG pathways: Drug metabolism - other enzymes; Pantothenate and CoA biosynthesis; Pyrimidine metabolism; beta-Alanine metabolism
BRENDA pathways: alanine metabolism; pyrimidine metabolism
MetaCyc pathways: thymine degradation; uracil degradation I (reductive)
Haaz 1996, Names used: DPD
Milano 1994, Names used: DPD
Jiang 2002, Names used: dihydropyrimidine dehydrogenase; DPD
Lin 2005, Protein: Q6Z744 [Oryza sativa]; preA (Q8ZNL7) (LT2) [Salmonella enterica subsp. enterica serovar Typhimurium]
Li 2007, Names used: dihydropyrimidine dehydrogenase; DPD
Ishikawa 2008, Names used: dihydropyrimidine dehydrogenase; DPD
Magne 2007, Names used: dihydropyrimidine dehydrogenase; DPD
Sadahiro 2007, Names used: dihydropyrimidine dehydrogenase; DPD
van Kuilenburg 2007, Names used: dihydropyrimidine dehydrogenase; DPD
Yu 2007, Names used: dihydropyrimidine dehydrogenase; DPD
Hayashi 2008, Names used: dihydropyrimidine dehydrogenase; DPD
Kumar 2007, Names used: dihydropyrimidine dehydrogenase; DPD
Honda 2008, Names used: dihydropyrimidine dehydrogenase; DPD
Kim 2008, Names used: dihydropyrimidine dehydrogenase [Caenorhabditis elegans]; DPD [Caenorhabditis elegans]
Chikamatsu 2007, Names used: dihydropyrimidine dehydrogenase; DPD
Zhang 2007, Names used: dihydropyrimidine dehydrogenase; DPD
Sulzyc-Bielicka 2008, Names used: dihydropyrimidine dehydrogenase; DPD
Yuan 2007, Names used: pyrimidine deaminase/reductase [Shigella flexneri]; RibD [Shigella flexneri]
Ben Fredj 2009, Protein: colorectal cancer patients treated with 5-fluorouracil
Serve 2010, Names used: dihydropyrimidine dehydrogenase; DPD
Hidese 2011, Protein: preA (P25889), preT (P76440) (preA (P25889): subunit PreA; preT (P76440): subunit PreT)
Hidese 2011, Names used: DPD
Baumel-Alterzon 2013, Names used: DPD [Entamoeba histolytica]